# Dextran sulfate sodium (JAN)
KEGG drug D02047
Also called: MDS-Kowa A (TN)

Properties:
- Formula: (C11H12O28S6. 6Na)n

Efficacy:
- Antidyslipidemia (hypertriglyceridemic), Lipoprotein lipase (LPL) activator

Targets:
- LPL
- LIPC

Pathways of the targets:
- Glycerolipid metabolism (hsa00561)
- PPAR signaling pathway (hsa03320)
- Cholesterol metabolism (hsa04979)

Classification:
- Anatomical Therapeutic Chemical (ATC) classification > B BLOOD AND BLOOD FORMING ORGANS > B05 BLOOD SUBSTITUTES AND PERFUSION SOLUTIONS > B05A BLOOD AND RELATED PRODUCTS > B05AA Blood substitutes and plasma protein fractions > B05AA05 Dextran
- Target-based classification of drugs > Enzymes > Hydrolases (EC3) > Carboxylic-ester hydrolases > LIPC
- Target-based classification of drugs > Enzymes > Hydrolases (EC3) > Carboxylic-ester hydrolases > LPL

Comment:
- ATC code: B05AA05
- Chemical structure group: DG00180
- Product (DG00180): D02141<US> D06539<US>

Cross-references:
- CAS: 9011-18-1
- PubChem: 7849109
- ChEBI: 191875
- J-GLOBAL: J209.167D
